Left side:
- 1,2-di-(9Z-octadecenoyl)-sn-glycero-3-phosphocholine [1,2-dioleoyl-sn-glycero-3-phosphocholine]: CHEBI:74669; formula C44H84NO8P, charge 0; SMILES CCCCCCCC/C=C\CCCCCCCC(=O)OC[C@H](COP(=O)([O-])OCC[N+](C)(C)C)OC(=O)CCCCCCC/C=C\CCCCCCCC
- N-(acetyl)-sphing-4-enine [N-acetylsphingosine]: CHEBI:46979; formula C20H39NO3, charge 0; SMILES CCCCCCCCCCCCC/C=C/[C@@H](O)[C@H](CO)NC(C)=O
Right side:
- 1-(9Z-octadecenoyl)-N-(acetyl)-sphing-4-enine [1-O-oleoyl-N-acetylsphingosine]: CHEBI:76054; formula C38H71NO4, charge 0; SMILES CCCCCCCC/C=C\CCCCCCCC(=O)OC[C@H](NC(C)=O)[C@H](O)/C=C/CCCCCCCCCCCCC
- (9Z-octadecenoyl)-sn-glycero-3-phosphocholine [oleoyl-sn-glycero-3-phosphocholine]: CHEBI:76083; formula C26H52NO7P, charge 0; SMILES *OC[C@H](COP(=O)([O-])OCC[N+](C)(C)C)O*
Reaction SMILES (left to right): CCCCCCCC/C=C\CCCCCCCC(=O)OC[C@H](COP(=O)([O-])OCC[N+](C)(C)C)OC(=O)CCCCCCC/C=C\CCCCCCCC.CCCCCCCCCCCCC/C=C/[C@@H](O)[C@H](CO)NC(C)=O>>CCCCCCCC/C=C\CCCCCCCC(=O)OC[C@H](NC(C)=O)[C@H](O)/C=C/CCCCCCCCCCCCC.*OC[C@]([H])(COP(=O)([O-])OCC[N+](C)(C)C)O*
Status: approved, chemically balanced.

Literature: PMID:11790796, PMID:27993948

These participants make up RHEA:62508: 1,2-di-(9Z-octadecenoyl)-sn-glycero-3-phosphocholine + N-(acetyl)-sphing-4-enine = 1-(9Z-octadecenoyl)-N-(acetyl)-sphing-4-enine + (9Z-octadecenoyl)-sn-glycero-3-phosphocholine
